Increased, Uptake of thyroxine into tissue
Key event 960, AOP-Wiki

Level of organisation: Cellular
Component: process transport (GO:0006810), object thyroxine (CHEBI:30660), action increased

Part of:
- Interference with thyroid serum binding protein transthyretin and subsequent adverse human neurodevelopmental toxicity (AOP 152, as key event)

How it works:
T4 (and T3) is actively transported across the cell membrane into target tissues through the action of specific carrier-mediated uptake (simple diffusion probably plays a minor role), where it is T3 that binds to and triggers the nuclear receptors in the target cells (Yen 2001, Zoeller et al 2007). The T3 supply is met via secretion from the thyroid (20%) and through conversion of T4 into T3 (80%) through the action of outer-ring deiodinase enzymes D1 and D3 (Chopra 1996 from Zoeller et al 2007). THs are cleared from serum by the liver following sulfation (via sulfotransferase enzymes) or glucuronidation (via UDP-glucuronosyl transferase enzymes) and ultimately, eliminated in the bile (Hood and Klaasen 2000).
Two major groups of transporters have been identified: organic anionic transport proteins (OATPs) and amino acid transporters (L- and T-type). Several of these transporters have displayed greater affinity and selectivity for T4 and T3 and specific compounds (such as polychlorinated biphenyls and polybrominated diethyl ethers) have been found to bind to the transport proteins either in serum or in various cellular compartments (Zoeller et al 2007)
OATPs transport both iodothyronines as well as sulfated conjugates and the gene family (SLCO) coding for this family of homologous proteins is clustered on human 12p12 (Hagenbuch and Meier 2004). OATP1A2 is expressed in brain, liver and kidney while OATP1B1, -1B2, and -1B3 are expressed in the liver and display high affinity for both T4 and T3 (Friesma et al 2005). OATP1C1 shows binding preference for T4 over T3 and is almost exclusively expressed in brain capillaries, where it is thought to play a role for transport of T4 across the blood brain barrier (Tohyama et al 2004).
There is also evidence that L-type or T-type amino acid transport proteins also play a role in cellular uptake of thyroid hormones. The former transport large neutral branched-chain and aromatic amino acids while the latter are specific to the aromatic amino acids Phe, Tyr and Trp (Visser 2010). The T-type amino acid transport protein TAT1 has been cloned from both rats and humans, is encoded by SLC16A10, and is a member of the monocarboxylate transporter (MCT) family (MCT10)(Kim et al 2002). Both MCT and MCT8 share a high degree of homology and are both highly effective iodothyronine transporters. MCT8 is highly selective for T4 and T, responsible for transporting T3 into neuronal cells and interferes with brain development if absent (Friesma et al 2003, 2006 and 2008). MCT8 is expressed in multiple tissues, including liver, kidney, heart, brain, placenta, thyroid, skeletal muscle and adrenal gland, while MCT10 is also expressed in various tissues, with high expression in muscle, intestine, kidney and pancreas and the former is known to only transport iodothyronine molecules while the latter can also carry aromatic amino acids (Nishimura et al 2008). In terms of transport efficacy, MCT10 appears to be superior to MCT8 for moving T3; however, the reverse is true for T4.
Uptake into hepatocytes is probably mediated through multiple low-affinity/high-capacity and high-affinity/low-capacity processes that can be inhibited by certain molecules, such as fatty acids, bilirubin and indoxyl sulfate (Henneman et al 2001). Km values for these processes are in the micro- to nanomolar range, while the serum concentrations of free T4 and T3 are in the picomolar range.
Accumulation in tissue as well as transport across the placental and blood-brain barrier is dependent on expression level of the various TH membrane transporters, such as those in the MCT and OATP families. MCT8, MCT10, L-type amino acid transporters LAT1 and LAT2, OATP1A2 and OATP4A1 are responsible for transplacental transfer of TH (Loubiere et al 2010), while MCT8 and OATP1C1 are important to transfer across the blood-brain barrier (Roberts et al 2008).
OATP1B1 and OATP1B3 show preference for sulfated THs and are expressed only in the liver
OATP1C1 shows high preference for T4 and almost exclusively expressed in brain capillaries and choroid plexus (Hagenbuch 2007)
LAT1 and LAT2 facilitate bidirectional transport of both T4 and T3 (and aliphatic and aromatic amino acids) across the plasma membrane
MCT8 only transports THs and expressed in choroid plexus, MCT10 also transports aromatic amino acids
Schroder van der Elst et al 1997 injected female rats with synthetic flavonoid [125I]-EMD 49209 and [131I]-T4 (or rats pretreated with EMD 21388), noting rapid clearance of [125I] from serum and rapid uptake of [131I] into tissues. These results show that the flavonoid itself does not cross the blood-brain barrier, despite the fact that they demonstrate displacement of T4 from TTR and temporarily increase the pool of available free T4.
Schroder van der Elst et al 1998 injected pregnant rats at GD 20 with [125I]-EMD 49209 and observed distribution in maternal tissues, intestinal contents and fetal tissues. No flavonoid was detected in the brain but it was found in all fetal tissues examined, including brain.
TRANSPORT ACROSS THE BLOOD-BRAIN BARRIER
Active transport is required for uptake of T3 and T4 across cell membranes (Heuer 2007). Accumulation in tissue as well as transport across the placental and blood-brain barrier (BBB) is dependent on expression level of the various TH membrane transporters, such as those in the MCT and OATP families. MCT8, MCT10, L-type amino acid transporters LAT1 and LAT2, OATP1A2 and OATP4A1 are responsible for transplacental transfer of TH (Loubiere et al 2010), while MCT8 and OATP1C1 are important to transfer across the blood-brain barrier (Roberts et al 2008). Visser et al 2008 proposed that OATP14 is mainly responsible for moving T4 into the brain/CSF, where it is converted into T3 locally and transported into neurons via MCT8.
Schreiber et al 1995; Schreiber 2002
Roberts et al 2008 examined the expression of MCT8 and OATP14 in male Sprague Dawley rats, male CD-1 mice and human brain tissue via qPCR and immunofluorescent staining as well staining and confocal microscopy in isolated cerebral microvessels and choroid plexus (CP) epithelium. They observed that the main transporter at the BBB is OATP14 whereas MCT8 mediates TH uptake into neuronal cells. MCT8 mRNA and proteins were expressed in cerebral microvessels in all species; however, OATP14 mRNA and protein was only enriched in mouse and rat microvessels. In all species, MCT8 is concentrated on the epithelial cell apical surface and OATP14 primarily on the basal-lateral surface of the CP epithelial cells. These data suggested MCT8 plays a role in TH transport across the BBB and this is supported by the pattern of localization of the two transporters.
Kim et al 2015 screened protein transporters in rat serum for the potential to guide nanoparticles across the BBB (via receptor-mediated transcytosis, or RMT) using an in vitro transcytosis assay using rat and human brain microvascular endothelial cells. Eleven (11) proteins were identified as showing potential to penetrate the endothelial cell layer via RMT, including Ttr. Ttr was then incorporated into a quantum dot nanoparticle, administered to male Sprague-Dawley rats via IV and found to cross the BBB in rats via transcytosis, confirmed by in vivo imaging, TEM, ICP-MS and confocal microscopy.
TRANSPORT ACROSS PLACENTA
There is a direct role for maternal TH in the development of the fetal CNS starting with the 1st trimester and this maternal TH must be provided to the fetus via transplacental delivery (Chan et al 2002; de Escobar et al 2004). The placenta responds to TH with both the villous and extravillous trophoblasts (EVTs) expressing specific nuclear receptor isoforms for T3. The primary barrier of cells for maternal-fetal exchange are the syncytiotrophoblasts of placental villi, which are in direct contact with maternal blood, and the cytotrophoblasts, which form an additional inner layer of cells (Benirschke et al 2000). Free T4 is the believed to be the primary TH transported across the placenta and fetal free T4 levels reach ~ 40-50% of maternal concentrations by the early 2nd trimester and peak in the early 3rd trimester, where they remain at levels higher than the corresponding maternal concentration (Calvo et al 2002; Hume et al 2004).
Accumulation in tissue as well as transport across the placental and blood-brain barrier is dependent on expression level of the various TH membrane transporters, such as those in the MCT and OATP families. MCT8, MCT10, L-type amino acid transporters LAT1 and LAT2, OATP1A2 and OATP4A1 are responsible for transplacental transfer of TH (Loubiere et al 2010), while MCT8 and OATP1C1 are important to transfer across the blood-brain barrier (Roberts et al 2008). The MCT8, OATP4A1 and LAT1 are localized at the apical membrane of the syncytiotrophoblasts while MCT10 is localized in the cytotrophoblasts during the 1st trimester (Ritchie and Taylor 2001; Sato et al 2003; Chan et al 2006; Loubiere et al 2010)
Displacement of T4 from transport proteins during the developmental stage could have consequences for both fetal development and later in adulthood (Morse et al 1996). Transfer of maternal TH across the placenta is essential to neurodevelopment and even temporary disruption during the perinatal period can have long-term adverse health effects (Zoeller and Rovet 2004). Animal studies have confirmed that perinatal exposure to PBDEs can adversely affect neurodevelopment of CNS; however, the mechanisms remain elusive and the evidence in humans that hydroxylated metabolites of PBDEs is equivocal (Costa et al 2014).
TTR mediates transport through the placenta and the hydroxylated metabolites of PCBs and PBDEs have been found to more potent than the natural ligand T4 and thus, competitive binders. The presence of these compounds in maternal and infant blood have been associated with changes in TH, developmental endpoints and fertility in humans (Chevrier et al 2010, Harley et al 2010, Koopman-Esseboom et al 1994). Several studies have demonstrated links between decreased T4 levels and neurodevelopmental and neurobehavioral adverse outcomes in mice exposed specifically to BDE-99 (Branchi et al 2002; Viberg et al 2002).
Darnerud et al 1996 treated pregnant C57BL and NMRI mice on GD 13 with a single gavage at two doses of [14C]-labelled 3,3’,4,4’-tetraCB (PCB 77) and experiment was terminated after 4 days, measuring radioactivity and TH in maternal and fetal liver and plasma. Competitive binding assay was also done with [125I]-T4 complex from samples of fetal and maternal plasma. Dose-dependent uptake of [14C] were noted in both maternal and fetal plasma and liver, with fetal plasma radioactivity levels being 4- to 9-fold higher than maternal levels and corresponded to a single metabolite (4-OH-tetraCB). Gel electrophoresis confirmed the [14C] was bound to fetal serum TTR and the fetal sera samples at the top dose (10 mg/kg) showed 50% TTR binding relative to controls, along with significant decrease in free and total serum T4.
Morse et al 1996 (also see Morse et al 1993) treated Wistar rats with Aroclor 1254 at 2 doses via daily oral exposure from GD 10 to 16, with blood and tissue (brain, liver) collected from dams and fetuses on GD 20 with pups reared until PND Day 21 (with blood and tissue collected at PND 4 and 21). The biological samples were analyzed for TH, type II deiodinase activity and levels of PCBs and metabolites. Maternal exposure to Aroclor 1254 significantly reduced both free and total T4 in the serum of fetus and neonate (Day 4) in a dose-dependent manner (but less pronounced at PND 21 and absent at Day 90). At GD 20, levels of T4 in fetal forebrain and cerebellum, and at PND 21 female weanlings at the high dose (25 mg/kg) still had significantly decreased forebrain T4. In the fetus, deiodination (T4 to T3) was significantly increased in forebrain and in the female weanling, only at the low dose was deiodination significantly decreased. Similarly, glucuronidation was significantly decreased in the fetus and significantly increased in the female weanling. Accumulation of mainly one metabolite (2,3,3’,4’,5-pentachloro-4-biphenylol, or 4-OH-pentaCB; possibly from PCB 118 or PCB 126) was noted in fetal serum and forebrain as well as neonatal and weanling plasma and the concentrations of the metabolite in plasma relative to the more persistent parent congeners (PCB 153) were increased all the way to 90 days (and the plasma levels of the offspring exceeded that of dam all the way to 90 days). These data show that maternal exposure to PCBs can result in accumulation of hydroxylated metabolites in fetal plasma that reduces T4 and, as a result, reduces brain levels of T4 with a compensatory increase in brain deiodination to maintain brain T3 concentration.
Pedraza et al 1996 treated pregnant Wistar rats first with methimazole (to block hormone synthesis) and then continuous infusion of EMD 21388 and T4 from GD 11 to 21, noting decreased total T4, increased free T4 and decreased T3 in maternal serum, increase of T3 in placenta and led to measurable amounts of parent compound in fetal serum along with decreased total T4 and increased T3.
Schroder van der Elst et al 1998 injected pregnant rats at GD 20 with [125I]-EMD 49209 and observed distribution in maternal tissues, intestinal contents and fetal tissues. No flavonoid was detected in the maternal brain but it was found in all fetal tissues examined, including brain. It should be noted though that TTR is the principal carrier in the fetal rat and the EMD flavonoids were designed as T4 analogs and only bind to TTR (and not to albumin or TBG). Shortly after birth, TTR production decreases to nearly zero and thus, interference with TTR-T4 during certain developmental windows might impact availability of thyroid hormone in certain tissues at critical time periods.
Sinjari and Darnerud (1998) injected C57BL mice on GD 16 with 5 doses of [14C]-labelled metabolites of PCB 77 (4-OH-tetraCB, two different 4-OH-pentaCB metabolites of PCB105), sacrificed 24 hours later, plasma and tissues collected from dam and fetus and analyzed for [14C], total T4 and liver microsomes. Partial dose dependency was found for both maternal and fetal decreased total T4 for 4-OH-tetraCB and one of the pentaCBs. Also, placental transfer to fetal plasma was dose dependent and, at lower doses (less than 5 mg/kg), fetal serum levels of 4-OH-tetraCB were 2-fold higher than maternal serum levels. The authors conclude that doses in excess of 5 mg/kg saturate ligand binding, as effects measured at concentrations higher than this are not dose-related (however, there was extensive biliary excretion of 4-OH-tetraCB at the highest doses (20 and 50 µmol/kg). These results suggest that hydroxylated metabolites of PCBs are transferred to fetus upon maternal exposure, but did not induce a CYP1A1 or CYP1A2 response in the dam and competitive binding with T4 may not be the only mechanism behind noted adverse fetal effects from T4 modulation.
Meerts et al 2002 treated pregnant rats with 5 mg/kg of 4-OH-CB107 (radiolabeled and non-labelled) on GD 10 to 16, noting accumulation in the fetal compartment. The complex between TTR and [14C]-4-OH-CB107 was detected in serum in both dam and fetus. Total and free serum T4 were reduced in fetus at GD 17 and 20. T4 concentration in fetal forebrain homogenate was reduced at GD20 and deiodination of T4 to T3 was increased at GD 17. No changes were noted in maternal or fetal hepatic UDP-UGT activity, type 1 deiodination, or EROD activity. These data show that TTR-mediated transport of xenobiotics, like the metabolites of PCB 107, can result in transfer from mother to fetus and can result in reduced fetal T4 (although it should be noted that fetal T3 remained unaffected). Furthermore, there was significant increase of fetal TSH at GD20, indicating stimulation of the HPT axis.
Inoue et al 2004 reported that PFOS can cross the placental barrier in humans
McKinnon et al 2005
Morse et al 2005 injected pregnant Wistar rats on GD 13 with single dose of [14C]-labelled 3,3’,4,4’-tetraCB (PCB 77) and tracked metabolism for 7 days. The main metabolite was 4-OH-CB77 was found in maternal liver and plasma, placental tissue and fetal plasma, with 4-OH-CB77 accumulating 100-fold in fetus over the observation period with levels in fetal plasma being 14-fold higher than maternal plasma on GD 20. Similarly, while maternal serum T4 was initially significantly reduced and recovered by GD 20, the fetal plasma T4 was found to be significantly reduced relative to maternal T4 on GD 20. These data show that exposure to PCBs during pregnancy can result on transfer of metabolites to fetus (and these are competitive with T4 at the TTR binding site).
Riu et al 2008 fed pregnant Wistar rats with [14C]-decabromodiphenyl ether (DBDE) over 96 hr of late gestation (GD 16 to 19) and tissues analyzed via HPLC. More than 19% of the administered dose was recovered, with 2/3 of this eliminated via feces, and results in accordance with past findings in Fisher and Sprague Dawley rats. Small amounts were found to cross both the blood-brain and placental barriers and hydroxylated octaBDE was found in all tissues and fetus.
Dalliare et al 2009a looked at the relationship between TH status TBG and exposure to PCB-153, pentachlorophenol, hexachlorobenzene and hydroxylated PCBs in pregnant Inuit women and their infants. PCB-153 was the most predominant congener found to be elevated most in pregnant women, followed by infant and cord plasma levels. OH-PCB results were a sum of 11 major congeners and found to be higher in pregnant women than cord blood, but highly intercorrelated. Overall, the results suggest that the compounds measured in serum were not significant predictors of TH or TSH concentrations in this population. The strongest results were found for PCP, which was negatively associated with free T4 in neonate cord blood, suggesting PCP reduces the transfer of T4 across the placenta. This confirmed previous findings of Sandau et al 2002, but has conflicted with other study populations and published reports; however, has biological plausibility as PCP has been reported to have a binding affinity twice that of the natural ligand for TTR (van den Berg 1990).
Loubiere et al 2010 described the ontogeny of TH transporters MCT8, MCT10, LAT1, LAT2, OATP1A2 and OATP4A1 in over 100 placenta samples collected across gestation via RNA extraction and qRT-PCR. These mRNA data showed increasing expression of MCT8, MCT10, OATP1A2 and LAT1 throughout gestation, while OATP4A1 and CD98 (associated with LAT activity) mRNA fell to a nadir in the late 1st and early 2nd trimester. Immunohistochemistry data localized MCT10 and OATP1A2 for the first time to EVTs as well as syncytiotrophoblasts.

How it is measured or detected:
Total T4 is most often measured using human serum based diagnostic kits, but free T4 (and T3) is only directly measured through equilibrium dialysis and ultrafiltration (Midgley 2001). Large volumes of serum must be used due to the very low concentrations of free T4 normally found (0.1% of total T4), which requires pooling of samples taken from fetus or pup. Some researchers have tried to “micronize” this process through combining RIA to measure total TH and dialysis to estimate the free fraction (Zoeller et al 2007). Extracted materials can also be quantified by HPLC. The reference range for free T4 is 9.8 to 18.8 pM/L (Dirinck et al 2016).
T3 is found in similar plasma concentrations to T4 (i.e. 5-10 pM) with < 0.4% being in the unbound state. Measuring free serum T3 is labor intensive and requires equipment not available in many clinical reference laboratories and thus ultrafiltration is often used (Abdalla and Bianco 2014). Immunoassays and MS/MS are also used.
Measuring displacement of T4 from serum transport proteins is done mainly via one of three in vitro methods: radioligand binding assay, plasmon resonance-based biosensor, or fluorescence displacement.
Radioligand binding assays, using [125I]-T4 as a label, were developed to demonstrate affinity for xenobiotics to human or rat TTR and TBG (Brouwer and van den Berg 1986, Lans et al 1994). The most commonly used method was first published by Somack et al 1982 and adapted by Hamers et al 2006, Lans et al 1993 and Ucan-Marin et al 2010. Similar assays have been developed using [125I]-T3 as a label for affinity to chicken and bullfrog TTR (Yamauchi et al 2003). Radioligand methods suffer from having to use heavily regulated isotopes and lower throughput to provide free T4 measurements (due to the extra wash/separation procedure needed). The most well-known protocol uses TTR purified from human serum (which may not be as stable as recombinant) and performed in a pure aqueous solution, which may not be as stable for lipophilic compounds (Chauhan et al 2000 is an example using PCBs).
Purkey et al 2001 published a binding assay using polyclonal TTR antibodies covalently bound to sepharose resin which is then mixed with plasma pre-treated with compound of interest, washed and analyzed via HPLC.
Marchesini et al 2006 reported on the development of two surface plasmon resonance(SPR)-based biosensor assays using recombinant TTR and TBG, validated with known thyroid disruptors and structurally related compounds including halogenated phenols, polychlorinated biphenyls, bisphenols and a hydroxylated PCB metabolite (4-OH-CB 14). TH is covalently bound to a gold-layered chip and a mixture of the compound of interest and transport protein are injected in a flow cell passing over the bound TH. The authors found that these biosensor methods were more sensitive (IC50 of 8.6 ± 0.7 nM for rTTR), easier to perform and more rapid that radioligand binding assays and immunoprecipitation-HPLC.
Marchesini et al 2008 applied their biosensor-based screen to 62 chemicals of public health concern and found that hydroxylated metabolites of PCBs (particularly para-hydroxylated ones) and PBDEs (BDEs 47, 49 and 99) displayed the most potent binding to TBG and TTR, confirming many other previous studies. The authors conclude their optimized assays are suitable for high-throughput screening for potential thyroid disruption.
Cao et al 2010, Cao et al 2011 and Ren and Guo 2012 developed the FLU-TTR, based on a protein-binding fluorescent probe (ANSA, or 8-anilo-1-naphthalenesulfonic acid ammonium salt) that becomes highly fluorescent after binding to T4. When the compound of interest is introduced and displaces the ANSA-thyroxine probe, this fluorescence is reduced. This allows generation of binding constant (K) data as opposed to past efforts that generated IC50 values. Cao et al 2011 developed a fluorescent microtiter method for pTTR and TBG tested with bisphenol A.
Montano et al 2012 developed a competitive T4-TTR fluorescence displacement assay in a 96-well format, modified from the original method (Nilsson and Petersen 1975) and using a new selective method to extract hydroxylated metabolites while reducing fatty acid interference (modified from Hovander et al 2000).
Aqai et al 2012 described a rapid and isotope-free (13C6-T4) screening of thyroid transport protein ligands, using a competitive binding assay for rTTR using fast ultrahigh performance LC-electrospray ionization triple-quadrupole MS. The method involves the use of immunomagnetic beads followed by screening with flow cytometry and UPLC-MS. The high-throughput screening mode is capable of detecting T4 in water at the part-per-trillion level and in the part-per-billion level in urine.
Relevant Phase II enzymes that are responsible for TH metabolism include UGT1A1, UGT1A6 and SULT2A1 while relevant cellular import/export transport proteins include MCT8, OATP1A4 and MRP2. All contribute towards systemic clearance of TH and conjugates from serum whether increasing biliary excretion or moving TH into tissues and across the placenta and BBB. Enzyme induction can only be measured via in vitro cell-based assays and since these enzymes are all controlled by specific nuclear receptors, assays targeting these receptors might act as surrogate measurement (Murk et al 2013). Several methods measuring expression of UGT or SULT mRNA have been published; however, there have been limited efforts to develop higher-throughput methods. The EPA ToxCast Phase I efforts used quantitative nuclease protection assays (qNPA) to screen several hundred chemicals for UGT1A1 and SULT2A1 (Rotroff et al 2010, Sinz et al 2006).

References:
Abdalla, S.M. and A.C. Bianco. (2014) Defending plasma T3 is a biological priority. Clin. Endocrinol. (Oxf) 81(5): 633-641.
Alshehri, B., D’Souza, D. G., Lee, J. Y., Petratos, S., & Richardson, S. J. (2015). The Diversity of Mechanisms Influenced by Transthyretin in Neurobiology: Development, Disease and Endocrine Disruption. Journal of Neuroendocrinology, 27(5), 303–323. http://doi.org/10.1111/jne.12271
Andrea, T.A., R.R. Cavalieri, I.D. Goldfine and E.C. Jorgensen (1980) Binding of thyroid hormones and analogues to the human plasma protein prealbumin. Biochemistry 19(1): 55-63.
Aqai, P., C. Fryganas, M. Mizuguchi, W. Haasnoot and M.W. Nielen. (2012) Triple bioaffinity mass spectrometry concept for thyroid transporter ligands. Anal. Chem. 84(15): 6488-6493.
Athanasiadou, M., S.N. Cuadra, G. Marsh, A> Bergman, and K. Jakobsson. (2008) Polybrominated diphenyl ethers (PBDEs) and bioaccumulative hydroxylated PBDE metabolites in young humans from Managua, Nicaragua. Environ. Health Perspect. 116(3): 400-408.
Barter, R.A. and C.D. Klaassen. (1994) Reduction of thyroid hormone levels and alteration of thyroid function by four representative UDP-glucuronosyltransferase inducers in rats. Toxicol. Appl. Pharmacol. 128(1): 9-17.
Blake, C.C., J.M. Burridge and S.J. Oatley. (1978) X-ray analysis of thyroid hormone binding to prealbumin. Biochem Soc. Trans. 6(6): 1114-1118.
Bloom, M.S., J.E. Vena, J.R. Olson and P.J. Kostyniak. (2009) Assessment of polychlorinated biphenyl congeners, thyroid stimulating hormone, and free thyroxine among New York state anglers. Int. J. Hyg. Environ. Health 212(6): 599-611.
Branchi, I., E. Alleva and L.G. Costa. (2002) Effects of perinatal exposure to a polybrominated diphenyl ether (PBDE 99) on mouse neurobehavioural development. Neurotoxicology 23(3): 375-384.
Brouwer, a, & van den Berg, K. J. (1986). Binding of a metabolite of 3,4,3’,4'-tetrachlorobiphenyl to transthyretin reduces serum vitamin A transport by inhibiting the formation of the protein complex carrying both retinol and thyroxin. Toxicology and Applied Pharmacology, 85(3), 301–312.
Calvo, R.M., E. Jauniaux, B. Gulbis, M. Asuncion, C. Gervy, B. Contempre and G. Morreale de Escobar. (2002) Fetal tissues are exposed to biologically relevant free thyroxine concentrations during early phases of development. J. Clin. Endocrinol. Metab. 87(4); 1768-1777.
Cao, J., L.H. Guo, B. Wan and Y. Wei. (2011) In vitro fluorescence displacement investigation of thyroxine transport disruption by bisphenol A. J. Environ Sci, (China) 23(2): 315-321.
Cao, J., Y. Lin, L.H. Guo, A.Q. Zhang, Y. Wei and Y. Yang. (2010) Structure-based investigation on the binding interaction of hydroxylated polybrominated diphenyl ethers with thyroxine transport proteins. Toxicology 277(1-3): 20-28.
Chan, S.Y., J.A. Franklyn, H.N. Pemberton, J.N. Bulmer, T.J. Visser, C.J. McCabe and M.D. Kilby. (2006) Monocarboxylate transporter 8 expression in the human placenta: the effects of severe intrauterine growth restriction. J. Endocrinol. 189(3): 465-471.
Chan, S., S. Kachilele, C.J. McCabe, L.A. Tannahill, K. Boelaert, N.J. Gittoes, T.J. Visser, J.A. Franklyn and M.D. Kilby. (2002) Early expression of thyroid hormone deiodinases and receptors in human fetal cerebral cortex. Brain Res. Dev. Brain Res. 138(2): 109-116.
Chang, S.C., J.R. Thibodeaux, M.L. Eastvold, D.J. Ehresman, J.A. Bjork, J.W. Froehlich, C. Lau, R.J. Singh, K.B. Wallace and J.L. Butenhoff. (2008) Thyroid hormone status and pituitary function in adult rats given oral doses of perfluorooctanesulfonate (PFOS). Toxicology 243(3): 330-339.
Chanoine, J.-P., Alex, S., Fang, S. L., Stone, S., Leonard, J. L., Kohrle, J., & Braverman, L. E. (1992). Role of transthyretin in the transport of thyroxine from the blood to the choroid plexus, the cerebrospinal fluid and the brain. Endocrinology, 130(2), 933–938.
Chauhan, K. R., Kodavanti, P. R. S., & McKinney, J. D. (2000). Assessing the Role of ortho-Substitution on Polychlorinated Biphenyl Binding to Transthyretin, a Thyroxine Transport Protein. Toxicology and Applied Pharmacology, 162(1), 10–21. http://doi.org/10.1006/taap.1999.8826
Cheek, A.O., K. Kow, J. Chen and J.A. McLachlan. (1999) Potential mechanisms of thyroid disruption in humans: interaction of organochlorine compounds with thyroid receptor, transthyretin, and thyroid-binding globulin. Environ. Health Perspect. 107(4): 273-278.
Chevrier, J., K.G. Harley, A. Bradman, M. Gharbi, A. Sjodin and B. Eskenazi. (2010) Polybrominated diphenyl ether (PBDE) flame retardants and thyroid hormone during pregnancy. Environ. Health Perspect. 118(10) : 1444-1449.
Chopra, I.J., P. Taing and L. Mikus. (1996) Direct determination of free triiodothyronine (T3) in undiluted serum by equilibrium dialysis/radioimmunoassay (RIA). Thyroid 6(4): 255-259.
Costa, L.G., R. de Laat, S. Tagliaferri and C. Pellacani. (2014) A mechanistic view of polybrominated diphenyl ether (PBDE) developmental neurotoxicity. 230(2): 282-294.
Dallaire, R., G. Muckle, E. Dewailly, S.W. Jacobson, J.L. Jacobson, T.M. Sandanger, C.D. Sandau and P. Ayotte. (2009a) Thyroid hormone levels of pregnant inuit women and their infants exposed to environmental contaminants. Environ. Health Perspect. 117(6): 1014-1020.
Dallaire, R., E. Dewailly, D. Pereg, S. Dery and P. Ayotte. (2009b) Thyroid function and plasma concentrations of polyhalogenated compounds in Inuit adults. Environ. Health Perspect. 117(9): 1380-1386.
Darnerud, P.O., D. Morse, E. Klasson-Wehler and A Brouwer. (1996) Binding of a 3,3', 4,4'-tetrachlorobiphenyl (CB-77) metabolite to fetal transthyretin and effects on fetal thyroid hormone levels in mice. Toxicology 106(1-3): 105-114.
De Escobar, G.M., M.J. Obregon and F.E. del Rey. (2004) Maternal thyroid hormones early in pregnancy and fetal brain development. Best Pract. Res. Clin. Endocrinol. Metab. 18(2): 225-248.
Dirinck, E., A.C. Dirtu, G. Malarvanna, A. Covaci, P.G. Jorens and L.F. Van Gall. (2016) A Preliminary Link between Hydroxylated Metabolites of Polychlorinated Biphenyls and Free Thyroxin in Humans. Int. J. Environ. Res. Public Health 13(4): 421.
Eguchi, A., K. Nomiyama, N. Minh Tue, P.T. Trang, P. Hung Viet, S. Takahashi and S. Tanabe. (2015) Residue profiles of organohalogen compounds in human serum from e-waste recycling sites in North Vietnam: Association with thyroid hormone levels. Environ. Res. 137: 440-449.
Emerson, C.H., J.H. Cohen III, R.A Yung, S. Alex and S.L. Fang. (1990) Gender-related differences of serum thyroxine-binding proteins in the rat. Acta Endocrinol. (Copenh) 123(1): 72-78.
Erratico, C.A., A. Steitz and S.M. Bandiera. (2013) Biotransformation of 2,2',4,4'-tetrabromodiphenyl ether (BDE-47) by human liver microsomes: identification of cytochrome P450 2B6 as the major enzyme involved. Chem. Res. Toxicol. 26(5): 721-731.
Erratico, C.A., S.C. Moffatt and S.M. Bandiera. (2011) Comparative oxidative metabolism of BDE-47 and BDE-99 by rat hepatic microsomes. Toxicol. Sci. 123(1): 37-47.
Eskenazi, B., J. Chevrier, S.A. Rauch, K. Kogul, K.G. Harley, C. Johnson, C. Trujillo, A. Sjodin and A. Bradman. (2013) In utero and childhood polybrominated diphenyl ether (PBDE) exposures and neurodevelopment in the CHAMACOS study. 121(2) : 257-262.
Feo, M.L., M.S. Gross, B.P. McGarrigle, E. Eljarrat, D. Barcelo, D.S. Aga and J.R. Olson. (2013) Biotransformation of BDE-47 to potentially toxic metabolites is predominantly mediated by human CYP2B6. Environ. Health Persepct. 121(4): 440-446.
Ferguson, R.N., H. Edelhoch, H.A. Saroff, J. Robbins and H.J. Cahnmann (1975) Negative cooperativity in the binding of thyroxine to human serum prealbumin. Preparation of tritium-labeled 8-anilino-1-naphthalenesulfonic acid. Biochemistry 14(2): 282-289.
Friesema EC, Jansen J, Jachtenberg JW, Visser WE, Kester MH, Visser TJ 2008 Effective cellular uptake and efflux of thyroid hormone by human monocarboxylate transporter 10. Molecular endocrinology (Baltimore, Md 22:1357-1369
Friesema EC, Kuiper GG, Jansen J, Visser TJ, Kester MH 2006 Thyroid hormone transport by the human monocarboxylate transporter 8 and its rate-limiting role in intracellular metabolism. Molecular endocrinology (Baltimore, Md 20:2761-2772
Friesma, E.C., J. Jansen and T.J. Visser. (2005) Thyroid hormone transporters. Biochem. Soc. Trans. 33(part 1): 228-232.
Friesema EC, Ganguly S, Abdalla A, Manning Fox JE, Halestrap AP, Visser TJ 2003 Identification of monocarboxylate transporter 8 as a specific thyroid hormone transporter. J Biol Chem 278:40128-40135
Grimm, F. a., Lehmler, H. J., He, X., Robertson, L. W., & Duffel, M. W. (2013). Sulfated metabolites of polychlorinated biphenyls are high-affinity ligands for the thyroid hormone transport protein transthyretin. Environmental Health Perspectives, 121(6), 657–662.
Gutshall, D.M., G.D. Pilcher and A.E. Langley. (1989) Mechanism of the serum thyroid hormone lowering effect of perfluoro-n-decanoic acid (PFDA) in rats. J. Toxicol. Environ. Health 28(1): 53-65.
Hagenbuch, B. (2007) Cellular entry of thyroid hormones by organic anion transporting polypeptides. Best Pract. Res. Clin. Endocrinol. Metab. 21(2): 209-221.
Hagenbuch B, Meier PJ 2004 Organic anion transporting polypeptides of the OATP/ SLC21 family: phylogenetic classification as OATP/ SLCO superfamily, new nomenclature and molecular/functional properties. Pflugers Arch 447:653-665
Hagmar, L., L. Rylander, E. Dyremark, E. Klasson-Wehler and E.M. Erfurth. (2001a). Plasma concentrations of persistent organochlorines in relation to thyrotropin and thyroid hormone levels in women. Int. Arch. Occup. Environ. Health 74(3): 184-188.
Hagmar, L., J. Bjork, A. Sjodin, A. Bergman and E.M. Erfurth. (2001b) Plasma levels of persistent organohalogens and hormone levels in adult male humans. Arch. Environ. Health 56(2): 138-143.
Hallgren, S., T. Sinjari, H. Hakansson and P.O. Darnerud. (2001) Effects of polybrominated diphenyl ethers (PBDEs) and polychlorinated biphenyls (PCBs) on thyroid hormone and vitamin A levels in rats and mice. 75(4): 200-208.
Hallgren, S. and P.O. Darnerud. (2002) Polybrominated diphenyl ethers (PBDEs), polychlorinated biphenyls (PCBs) and chlorinated paraffins (CPs) in rats-testing interactions and mechanisms for thyroid hormone effects. Toxicology 177(203): 227-243.
Hamers, T., J.H. Kamstra, E. Sonneveld, A.J. Murk, M.H. Kester, P.L. Andersson, J. Legler and A. Brouwer. (2006) In vitro profiling of the endocrine-disrupting potency of brominated flame retardants. Toxicol. Sci. 92(1): 157-173.
Hamers, T., Kamstra, E. Sonneveld, A.J. Murk, T.J. Visser, M.J. Van Velzen, A. Brouwer and A. Bergman. (2008) Biotransformation of brominated flame retardants into potentially endocrine-disrupting metabolites, with special attention to 2,2',4,4'-tetrabromodiphenyl ether (BDE-47). Mol. Nutr. Food Res. 52(2): 284-298.
Harley, K.G., A.R. Marks, J. Chevrier, A. Bradman, A. Sjodin and B. Eskenazi. (2010) PBDE concentrations in women's serum and fecundability. Environ. Health Perspect. 118(5): 699-704.
Henneman, G., R. Docter, E.C. Friesma, M. de Jong, E.P. Krenning and T.J. Visser. (2001) Plasma membrane transport of thyroid hormones and its role in thyroid hormone metabolism and bioavailability. Endocr. Rev. 22(4): 451-476.
Heuer, H. (2007) The importance of thyroid hormone transporters for brain development and function. Best Pract. Res. Clin. Endocrinol. Metab. 21(2): 265-276.
Hood, A. and C.D. Klaassen. (2000a) Differential effects of microsomal enzyme inducers on in vitro thyroxine (T(4)) and triiodothyronine (T(3)) glucuronidation. Toxicol. Sci. 55(1): 78-84.
Hood, A. and C.D. Klaassen. (2000b) Effects of microsomal enzyme inducers on outer-ring deiodinase activity toward thyroid hormones in various rat tissues. Toxicol. Appl. Pharmacol. 163(3): 240-248.
Hovander, L., M. Athanasiadou, L. Asplund, S. Jensen and E.K. Wehler. (2000). Extraction and cleanup methods for analysis of phenolic and neutral organohalogens in plasma. 24(8): 696-703.
Hume, R., J. Simpson, C. Delahunty, H. van Toor, S.Y. Wu, F.L. Williams, T.J. Visser et al. (2004) Human fetal and cord serum thyroid hormones: developmental trends and interrelationships. J. Clin. Endocrinol. Metab. 89(8): 4097-4103.
Inoue, K., F. Okada, R. Ito, S. Kato, S. Sasaki, S. Nakajima, A. Uno, Y. Saijo, F. Sata, Y. Yoshimura, R. Kishi and H. Nakazawa. (2004) Perfluorooctane sulfonate (PFOS) and related perfluorinated compounds in human maternal and cord blood samples: assessment of PFOS exposure in a susceptible population during pregnancy. Environ. Health Perspect. 112(11): 1204-1207.
Kato, Y., K. Haraguchi, M. Onishi, S. Ikushiro, T. Endo, C. Ohta, N. Koga, S Yamada and M. Degawa. (2014) 3,3',4,4'-Tetrachlorobiphenyl-mediated decrease of serum thyroxine level in C57BL/6 and DBA/2 mice occurs mainly through enhanced accumulation of thyroxine in the liver. Biol. Pharm. Bull. 37(3) 504-509.
Kato, Y., M. Onishi, K. Haraguchi, S. Ikushiro, C. Ohta, N. Koga, T. Endo, S. Yamada and M. Degawa. (2013) A possible mechanism for 2,3',4,4',5'-pentachlorobiphenyl-mediated decrease in serum thyroxine level in mice. Biol. Pharm. Bull. 36(10): 1594-1601.
Kato, Y., S. Tamaki, K. Haraguchi, S. Ikushiro, M. Sekimoto, C. Ohta, T. Endo, N. Koga, S. Yamada and M. Degawa. (2012) Comparative study on 2,2',4,5,5'-pentachlorobiphenyl-mediated decrease in serum thyroxine level between C57BL/6 and its transthyretin-deficient mice. Toxicol. Appl. Pharmacol. 263(3): 323-329.
Kato, Y., M. Onishi, K. Haraguchi, S. Ikushiro, C. Ohta, N. Koga, T. Endo, S. Yamada and M. Degawa. (2011) A possible mechanism for 2,2',4,4',5,5'-hexachlorobiphenyl-mediated decrease in serum thyroxine level in mice. Toxicol. Appl. Pharmacol. 254(1): 48-55.
Kato, Y., K. Haraguchi, M. Kubota, Y. Seto, S. Ikushiro, T. Sakaki, N. Koga, S. Yamada and M. Degawa. (2009) 4-Hydroxy-2,2',3,4',5,5',6-heptachlorobiphenyl-mediated decrease in serum thyroxine level in mice occurs through increase in accumulation of thyroxine in the liver. Drug Metab. Dispos. 37(10): 2095-2102.
Kato, Y., S. Ikushiro, R. Takiguchi, K. Haraguchi, N. Koga, S. Uchida, T. Sakaki, S. Yamada, J. Kanno and M. Degawa. (2007) A novel mechanism for polychlorinated biphenyl-induced decrease in serum thyroxine level in rats. Drug Metab. Dispos. 35(10) : 1949-1955.
Kato, Y., S. Ikushiro, K. Haraguchi, T. Yamazaki, Y. Ito, H. Suzuki, R. Kimura, S. Yamada, T. Inoue and M. Degawa. (2004) A possible mechanism for decrease in serum thyroxine level by polychlorinated biphenyls in Wistar and Gunn rats. Toxicol. Sci. 81(2): 309-315.
Kato, Y., K. Haraguchi, T. Yamazuki, Y. Ito, S. Miyajima, K. Nemoto, N. Koga, R. Kimura and M. Degawa. (2003) Effects of polychlorinated biphenyls, kanechlor-500, on serum thyroid hormone levels in rats and mice. Toxicol. Sci. 72(2): 235-241.
Kim, S.Y., E.S. Choi, H.J. Lee, C. Moon and E. Kim. (2015) Transthyretin as a new transporter of nanoparticles for receptor-mediated transcytosis in rat brain microvessels. Colloids Surf B Biointerfaces 136: 989-996.
Kim do K, Kanai Y, Matsuo H, Kim JY, Chairoungdua A, Kobayashi Y, Enomoto A, Cha SH, Goya T, Endou H 2002 The human T-type amino acid transporter-1: characterization, gene organization, and chromosomal location. Genomics 79:95-103
Kohrle, J., S.L. Fang, Y. Yang, K. Irmscher, R.D. Hesch, S. Pino, S. Alex, and L.E. Braverman. (1989). Rapid effects of the flavonoid EMD 21388 on serum thyroid hormone binding and thyrotropin regulation in the rat. Endocrinoloy 125: 532-537
Koopman-Essenboom, C., D.C. Morse, N. Weisglas-Kuperus, I.J. Lutkeschipholt, C.G. Van der Paauw, L.G. Tuinstra, A. Brouwer and P.J. Sauer. (1994) Effects of dioxins and polychlorinated biphenyls on thyroid hormone status of pregnant women and their infants. Pediatr. Res. 36(4): 468-473.
Lans, M. C., Klasson-Wehler, E., Willemsen, M., Meussen, E., Safe, S., & Brouwer, A. (1993). STRUCTURE-DEPENDENT, COMPETITIVE INTERACTION OF HYDROXY-POLYCHLOROBIPHENYLS, -DIBENZO-p-DIOXINS AND -DIBENZOFURANS WITH HUMAN TRANSTHYRETIN. Chemico-Biological Interactions, 88, 7–21.
Lans, M. C., Spiertz, C., Brouwer, a, & Koeman, J. H. (1994). Different competition of thyroxine binding to transthyretin and thyroxine-binding globulin by hydroxy-PCBs, PCDDs and PCDFs. European Journal of Pharmacology, 270(2-3), 129–136. http://doi.org/10.1016/0926-6917(94)90054-X
Larsson, M., Pettersson, T., & Carlström, a. (1985). Thyroid hormone binding in serum of 15 vertebrate species: isolation of thyroxine-binding globulin and prealbumin analogs. General and Comparative Endocrinology, 58(3), 360–375.
Loubiere, L.S., E. Vasilopoulou, J.N. Bulmer, P.M. Taylor, B. Stieger, F. Verrey, C.J. McCabe, J.A. Franklyn, M.D. Kilby and S.Y. Chan. (2010) Expression of thyroid hormone transporters in the human placenta and changes associated with intrauterine growth restriction. Placenta 31(4): 295-304.
Lueprasitsakul, W., Alex, S., Fang, S. L., Pino, S., Irmscher, K., Köhrle, J., & Braverman, L. E. (1990). Flavonoid administration immediately displaces thyroxine (T4) from serum transthyretin, increases serum free T4, and decreases serum thyrotropin in the rat. Endocrinology 126 (6)
Lupton, S.J., P. McGarrigle, J.R. Olson, T.D. Wood and D.S. Aga. (2010) Analysis of hydroxylated polybrominated diphenyl ether metabolites by liquid chromatography/atmospheric pressure chemical ionization tandem mass spectrometry. Rapid Commun. Mass. Spectrom. 24(15): 2227-2235.
Lupton, S.J., B.P. McGarrigle, J.R. Olson, T.D. Wood and D.S. Aga. (2009) Analysis of hydroxylated polybrominated diphenyl ether metabolites by liquid chromatography/atmospheric pressure chemical ionization tandem mass spectrometry. 22(11): 1802-1809.
Malmberg, T., M. Athanasiadou, G. Marsh, I. Brandt and A. Bergman. (2005) Identification of hydroxylated polybrominated diphenyl ether metabolites in blood plasma from polybrominated diphenyl ether exposed rats. 39(14): 5342-5348.
Marchesini, G.R., E. Meulenberg, W. Haasnoot, M. Mizuguchi and H. Irth. (2006) Biosensor recognition of thyroid-disrupting chemicals using transport proteins. Anal. Chem. 78(4): 1107-1114.
Marchesini, G.R., A. Meimaridou, W. Haasnoot, E. Meulenberg, F. Albertus, M. Mizuguchi, M. Takeuchi, H. Irth and A.J. Murk. (2008) iosensor discovery of thyroxine transport disrupting chemicals. Toxicol. Appl. Pharmacol. 232(1): 150-160.
Martin, L.A., D.T. Wilson, K.R> Reuhl, M.A. Gallo and C.D. Klaassen. (2012) Polychlorinated biphenyl congeners that increase the glucuronidation and biliary excretion of thyroxine are distinct from the congeners that enhance the serum disappearance of thyroxine. Drug Metab. Dispos. 40(3): 588-595.
Martin, L. and C.D. Klaassen. (2010) Differential effects of polychlorinated biphenyl congeners on serum thyroid hormone levels in rats. Toxicol. Sci. 117(1): 36-44.
Meerts, I.A., Y. Assink, P.H. Cenjin, J.H. Van Den Berg, B.M. Weijers, A. Bergman, J.H. Koeman and A. Brouwer. (2002) Placental transfer of a hydroxylated polychlorinated biphenyl and effects on fetal and maternal thyroid hormone homeostasis in the rat. Toxicol. Sci. 68(2): 361-371.
Meerts, I.A., J.J. van Zanden, E.A. Lujiks, I. van Leeuwen-Bol, G. Marsh, E. Jakobsson, A. Bergman and A. Brouwer. (2000) Potent competitive interactions of some brominated flame retardants and related compounds with human transthyretin in vitro. Toxicol. Sci. 56(1): 95-104.
Mendel, C. M. (1989). Modeling thyroxine transport to liver : rejection of the “enhanced dissociation” hypothesis as applied to thyroxine. Am J Physiol, 257(Endocrinol Metab 20), E764–E771.
Mendel, C. M., Cavalieri, R. R., & Kohrle, J. (1992). Thyroxine (T4) transport and distribution in rats treated with EMD 21388, a synthetic flavonoid that displaces T4 from transthyretin. Endocrinology, 130(3), 1525–1532.
Midgley, J. E. (2001) Direct and indirect free thyroxine assay methods: theory and practice. Clin. Chem. 47(8): 1353-1363.
Miksys, S. and R.F. Tyndale. (2004) The unique regulation of brain cytochrome P450 2 (CYP2) family enzymes by drugs and genetics. Drug Metab. Rev. 36(2): 313-333.
Montano, M., E. Coccco, C. Guignard, G. Marsh, L. Hoffmann, A. Bergman, A.C. Gutleb and A.J. Murk. (2012) New approaches to assess the transthyretin binding capacity of bioactivated thyroid hormone disruptors. Toxicol. Sci. 130(1): 94-105.
Morse, D.C., E.K. Wehler, W. Wesseling, J.H. Koeman and A. Brouwer. (1996) Alterations in rat brain thyroid hormone status following pre- and postnatal exposure to polychlorinated biphenyls (Aroclor 1254). Toxicol. Appl. Pharmacol. 136(2): 269-279.
Morse, D.C., D. Groen, M. Veerman, C.J. van Amerongen, H.B. Koeter, A.E. Smits van Proojie, T.J. Visser, J.H. Koeman and A. Brouwer. (1993) Interference of polychlorinated biphenyls in hepatic and brain thyroid hormone metabolism in fetal and neonatal rats. Toxicol. Appl. Pharmacol. 122(1) :27-33.
Munro, S.L., C.F. Lim, J.G. Hall, J.W. Barlow, D.J. Craik, D.J. Topliss and J.R. Stockigt (1989) Drug competition for thyroxine binding to transthyretin (prealbumin): comparison with effects on thyroxine-binding globulin. J. Clin. Endocrinol. Metab. 68(6): 1141-1147,
Nishimura M, Naito S 2008 Tissue-specific mRNA expression profiles of human solute carrier transporter superfamilies. Drug Metab Pharmacokinet 23:22-44
Pedraza, P., Calvo, R., Obregón, M. J., Asuncion, M., Escobar Del Rey, F., & Morreale De Escobar, G. (1996). Displacement of T4 from transthyretin by the synthetic flavonoid EMD 21388 results in increased production of T3 from T4 in rat dams and fetuses. Endocrinology, 137(11), 4902–4914. http://doi.org/10.1210/en.137.11.4902
Purkey, H.E., M.I. Dorrell and J.W. Kelly. (2001) Evaluating the binding selectivity of transthyretin amyloid fibril inhibitors in blood plasma. Proc. Natl. Acad. Sci. USA 98(10): 5566-5571.
Refetoff, S., N.I. Robin and V.S. Fang. (1970) Parameters of thyroid function in serum of 16 selected vertebrate species: a study of PBI, serum T4, free T4, and the pattern of T4 and T3 binding to serum proteins. Endocrinology 86(4): 793-805.
Refetoff, S. (2015) Thyroid Hormone Serum Transport Proteins. In: De Groot LJ, Chrousos G, Dungan K, Feingold KR, Grossman A, Hershman JM, Koch C, Korbonits M, McLachlan R, New M, Purnell J, Rebar R, Singer F, Vinik A, editors. Endotext [Internet]. South Dartmouth (MA): MDText.com, Inc.; 2000.
Ren, X.M., L.H. Guo, Y. Gao, B.T. Zhang and B. Wan. (2013) Hydroxylated polybrominated diphenyl ethers exhibit different activities on thyroid hormone receptors depending on their degree of bromination. Toxicol. Appl. Pharamacol. 268(3): 256-263.
Ren, X. M., & Guo, L. H. (2012). Assessment of the binding of hydroxylated polybrominated diphenyl ethers to thyroid hormone transport proteins using a site-specific fluorescence probe. Environmental Science and Technology, 46(8), 4633–4640. http://doi.org/10.1021/es2046074
Rerat, C. and H.G. Schwick (1967) [Crystallographic data of blood plasma prealbumin]. [Article in French] Acta Crystallogr. 22(3): 441-442.
Richardson, S. J. (2007). Cell and molecular biology of transthyretin and thyroid hormones. International Review of Cytology, 258(January), 137–93. http://doi.org/10.1016/S0074-7696(07)58003-4
Richardson, S. J., Wijayagunaratne, R. C., D’Souza, D. G., Darras, V. M., & Van Herck, S. L. J. (2015). Transport of thyroid hormones via the choroid plexus into the brain: the roles of transthyretin and thyroid hormone transmembrane transporters. Frontiers in Neuroscience, 9(March), 1–8.
Rickenbacher, U., McKinney, J. D., Oatley, S. J., & Blake, C. C. (1986). Structurally specific binding of halogenated biphenyls to thyroxine transport protein. Journal of Medicinal Chemistry, 29(5), 641–648.
Ritchie, J.W. and P.M. Taylor. (2001) Role of the System L permease LAT1 in amino acid and iodothyronine transport in placenta. Biochem. J. 356(Part 3); 719-725.
Riu, A., J.P. Cravedi, L. Debrauwer, A. Garcia, C. Canlet, I. Jouanin and D. Zalko. (2008) Environ. Int. 34(3): 318-329.
Roberts LM, Woodford K, Zhou M, Black DS, Haggerty JE, Tate EH, Grindstaff KK, Mengesha W, Raman C, Zerangue N 2008 Expression of the thyroid hormone transporters MCT8 (SLC16A2) and OATP14 (SLCO1C1) at the blood-brain barrier. Endocrinology 149:6251-6261
Rotroff, D.M., B.A. Wetmore, D.J. Dix, S.S. Ferguson, H.J. Clewell, K.A. Houck, E.L. Lecluyse, M.E. Anersen, R.S. Judson, C.M. Smith, M.A. Sochaski, R.J. Kavlock, F. Boellmann, M.T. Martin, D.M. Reif, J.F. Wambaugh and R.S. Thomas. (2010) Incorporating human dosimetry and exposure into high-throughput in vitro toxicity screening. 117(2): 348-358.
Sato, K., J. Sugawara, T. Sato, H. Mizutamari, T. Suzuki, A. Ito, T. Mikkaichi, T. Onogawa, M. Tanemoto, M. Unno, T. Abe and K. Okamura. (2003) Expression of organic anion transporting polypeptide E (OATP-E) in human placenta. Placenta 24(2-3): 144-148.
Schreiber, G. (2002). The evolutionary and integrative roles of transthyrein in thyroid hormone homeostasis. Journal of Endocrinology, 175(1), 61–73. http://doi.org/10.1677/joe.0.1750061
Schroder van der Elst, J.P., D. van der Heide, H. Rokos, G. Morreale de Escobar and J. Kohrlre. (1998) Synthetic flavonoids cross the placenta in the rat and are found in fetal brain. Am. J. Physiol. 274(2 Psrt 1): E253-E256.
Schroder van der Elst, J.P., D. van der Heide, H. Rokos, J. Kohrle and G. Morreale de Escobar. (1997) Different tissue distribution, elimination, and kinetics of thyroxine and its conformational analog, the synthetic flavonoid EMD 49209 in the rat. Endocrinology 138(1): 79-84.
Schuur, A.G., F.M. Boekhorst, A. Brouwer and T.J. Visser. (1997) Extrathyroidal effects of 2,3,7,8-tetrachlorodibenzo-p-dioxin on thyroid hormone turnover in male Sprague-Dawley rats. Endocrinology 138(9): 3727-3734.
Sinjari, T. and P.O. Darnerud. (1998) Hydroxylated polychlorinated biphenyls: placental transfer and effects on thyroxine in the foetal mouse. Xenobiotica 28(1): 21-30.
Sparkes, R.S., H. Sasaki, T. Mohandas, K. Yoshioka, I. Kilsak, Y. Sasaki, C. Heinzmann and M.I. Simon. (1987) Assignment of the prealbumin (PALB) gene (familial amyloidotic polyneuropathy) to human chromosome region 18q11.2-q12.1. Hum. Genet. 75(2): 151-154.
Stapleton, H.M., S.M. Kelly, R. Pei, R.J. Letcher and C. Gunsch. (2009) Metabolism of polybrominated diphenyl ethers (PBDEs) by human hepatocytes in vitro. Environ. Health Perspect. 117(2): 197-202.
Tohyama K, Kusuhara H, Sugiyama Y 2004 Involvement of multispecific organic anion transporter, Oatp14 (Slc21a14), in the transport of thyroxine across the blood-brain barrier. Endocrinology
Ucan-Marin, F., A. Arukwe, A.S. Mortensen, G.W. Gabrielsen and R.J. Letcher. (2010) Recombinant albumin and transthyretin transport proteins from two gull species and human: chlorinated and brominated contaminant binding and thyroid hormones. Environ. Sci. Technol. 44(1): 497-504.
Van Birgelen, A.P., E.A. Smit, I.M. Kampen, C.N. Groeneveld, K.M. Case, J. Van der Kolk, H. Poiger, M. Van den Berg, J.H. Koeman and A. Brouwer. (1995) Subchronic effects of 2,3,7,8-TCDD or PCBs on thyroid hormone metabolism: use in risk assessment. Eur. J. Pharmacol. 293(1) : 77-85.
Van den Berg, K. J. (1990). Interaction of chlorinated phenols with thyroxine binding sites of human transthyretin, albumin and thyroid binding globulin. Chemico-Biological Interactions, 76(1), 63–75.
Van den Berg, K. J., Van Raaij, J. a G. M., Bragt, P. C., & Notten, W. R. F. (1991). Interactions of halogenated industrial chemicals with transthyretin and effects on thyroid hormone levels in vivo. Archives of Toxicology, 65(1), 15–19.
Viberg, H., A. Fredriksson and P. Eriksson. (2002) Neonatal exposure to the brominated flame retardant 2,2',4,4',5-pentabromodiphenyl ether causes altered susceptibility in the cholinergic transmitter system in the adult mouse. Toxicol. Sci. 67(1): 104-107.
Viollon-Abadie, C., D. Lassere, E. Debruyne, L. Nicod, N. Carmichael and L. Richert. (1999) Phenobarbital, beta-naphthoflavone, clofibrate, and pregnenolone-16alpha-carbonitrile do not affect hepatic thyroid hormone UDP-glucuronosyl transferase activity, and thyroid gland function in mice. Toxicol. Appl. Pharmacol. 155(1) 1-12.
Visser, T.J. and R.P. Peeters. (2012) Metabolism of thyroid hormone. In: De Groot LJ, Chrousos G, Dungan K, Feingold KR, Grossman A, Hershman JM, Koch C, Korbonits M, McLachlan R, New M, Purnell J, Rebar R, Singer F, Vinik A, editors. Endotext [Internet]. South Dartmouth (MA): MDText.com, Inc.; 2000-.
Visser, T. J. (2010). Cellular Uptake of Thyroid Hormones. In: De Groot LJ, Chrousos G, Dungan K, Feingold KR, Grossman A, Hershman JM, Koch C, Korbonits M, McLachlan R, New M, Purnell J, Rebar R, Singer F, Vinik A, editors. Endotext [Internet]. South Dartmouth (MA): MDText.com, Inc.; 2000-.
Visser, T.J. (1996) Role of sulfate in thyroid hormone sulfation. Eur. J. Endocrinol. 134(1): 12-14.
Visser, T.J., E. Kaptein, J.A. van Raaij, C.T. Joe, T. Ebner and B. Burchell. (1993)
Multiple UDP-glucuronyltransferases for the glucuronidation of thyroid hormone with preference for 3,3',5'-triiodothyronine (reverse T3). FEBS Lett. 315(1): 65-68.
Weiss, J.M., P.L. Andersson, M.H. Lamoree, P.E. Leonards, S.P. van Leeuwen and T. Hamers. (2009) Competitive binding of poly- and perfluorinated compounds to the thyroid hormone transport protein transthyretin. Toxicol. Sci. 109(2): 206-216.
Weiss, J. M., Andersson, P. L., Zhang, J., Simon, E., Leonards, P. E. G., Hamers, T., & Lamoree, M. H. (2015). Tracing thyroid hormone-disrupting compounds: database compilation and structure-activity evaluation for an effect-directed analysis of sediment. Analytical and Bioanalytical Chemistry, 5625–5634. http://doi.org/10.1007/s00216-015-8736-9
Yamauchi, K., A. Ishihara, H. Fukazawa and Y. Terao. (2003) Competitive interactions of chlorinated phenol compounds with 3,3',5-triiodothyronine binding to transthyretin: detection of possible thyroid-disrupting chemicals in environmental waste water. Toxicol. Appl. Pharmacol. 187(2): 110-117.
Yen, P. M. (2001). Physiological and molecular basis of thyroid hormone action. Physiological Reviews, 81(3), 1097–1142.
Zhang, J., J.H. Kamstra, M. Ghorbanzadeh, J.M. Weiss, T. Hamers and P.L. Andersson. (2015) In Silico Approach To Identify Potential Thyroid Hormone Disruptors among Currently Known Dust Contaminants and Their Metabolites. Environ. Sci. Technol. 49(16): 10099-10107.
Zoeller, R. T., Tan, S. W., & Tyl, R. W. (2007). General background on the hypothalamic-pituitary-thyroid (HPT) axis. Critical Reviews in Toxicology, 37(1-2), 11–53.
Zoeller, R.T. and J. Rovet. (2004) Timing of thyroid hormone action in the developing brain: clinical observations and experimental findings. J. Neuroendocrinol. 16(10): 809-818.